Organism: Bacillus subtilis (strain 168)

Sub-pathway: (S)-tetrahydrodipicolinate from L-aspartate
Step 1 of 4: Aspartokinase 1, gene dapG (BSU16760), UniProt Q04795, EC 2.7.2.4
  L-aspartate + ATP = 4-phospho-L-aspartate + ADP [RHEA:23776]
  Regulation: Diaminopimelate-sensitive.
  Function: Catalyzes the phosphorylation of the beta-carboxyl group of aspartic acid with ATP to yield 4-phospho-L-aspartate, which is involved in the branched biosynthetic pathway leading to the biosynthesis of amino acids threonine, isoleucine and methionine.
Step 1 of 4: Aspartokinase 2, gene lysC (BSU28470), UniProt P08495, EC 2.7.2.4
  L-aspartate + ATP = 4-phospho-L-aspartate + ADP [RHEA:23776] PMID:15033471
  Regulation: Lysine-sensitive. Regulated by degradation in response to starvation of cells for various nutrients. Ammonium starvation induced the fastest aspartokinase II decline, followed by amino acid starvation and glucose limitation.
  Function: Catalyzes the phosphorylation of the beta-carboxyl group of aspartic acid with ATP to yield 4-phospho-L-aspartate, which is involved in the branched biosynthetic pathway leading to the biosynthesis of amino acids threonine, isoleucine and methionine.
Step 1 of 4: Aspartokinase 3, gene yclM (BSU03790), UniProt P94417, EC 2.7.2.4
  L-aspartate + ATP = 4-phospho-L-aspartate + ADP [RHEA:23776] PMID:11471740
Step 2 of 4: Aspartate-semialdehyde dehydrogenase, gene asd (BSU16750), UniProt Q04797, EC 1.2.1.11
  L-aspartate 4-semialdehyde + phosphate + NADP(+) = 4-phospho-L-aspartate + NADPH + H(+) [RHEA:24284]
  Evidence for the pathway: by sequence model
Step 3 of 4: 4-hydroxy-tetrahydrodipicolinate synthase, gene dapA (BSU16770), UniProt Q04796, EC 4.3.3.7
  L-aspartate 4-semialdehyde + pyruvate = (2S,4S)-4-hydroxy-2,3,4,5-tetrahydrodipicolinate + H2O + H(+) [RHEA:34171]
  Location: Cytoplasm
  Function: Catalyzes the condensation of (S)-aspartate-beta-semialdehyde [(S)-ASA] and pyruvate to 4-hydroxy-tetrahydrodipicolinate (HTPA).
  Evidence for the pathway: by sequence model
Step 4 of 4: 4-hydroxy-tetrahydrodipicolinate reductase, gene dapB (BSU22490), UniProt P42976, EC 1.17.1.8
  (S)-2,3,4,5-tetrahydrodipicolinate + NAD(+) + H2O = (2S,4S)-4-hydroxy-2,3,4,5-tetrahydrodipicolinate + NADH + H(+) [RHEA:35323]
  (S)-2,3,4,5-tetrahydrodipicolinate + NADP(+) + H2O = (2S,4S)-4-hydroxy-2,3,4,5-tetrahydrodipicolinate + NADPH + H(+) [RHEA:35331]
  Location: Cytoplasm
  Evidence for the pathway: by sequence model

Sub-pathway: LL-2,6-diaminopimelate from (S)-tetrahydrodipicolinate (acetylase route)
Step 1 of 3: 2,3,4,5-tetrahydropyridine-2,6-dicarboxylate N-acetyltransferase, gene dapH (BSU14180), UniProt O34981, EC 2.3.1.89
  (S)-2,3,4,5-tetrahydrodipicolinate + acetyl-CoA + H2O = L-2-acetamido-6-oxoheptanedioate + CoA [RHEA:13085] PMID:11910040, PMID:5411754
  Function: Catalyzes the transfer of an acetyl group from acetyl-CoA to tetrahydrodipicolinate.
  Evidence for the pathway: by sequence model
Step 2 of 3: Probable N-acetyl-LL-diaminopimelate aminotransferase, gene dapX (BSU14000), UniProt P16524, EC 2.6.1.-
  N-acetyl-(2S,6S)-2,6-diaminopimelate + 2-oxoglutarate = L-2-acetamido-6-oxoheptanedioate + L-glutamate [RHEA:25315] PMID:29280348
  Cofactors: pyridoxal 5'-phosphate
  Location: Cytoplasm
  Evidence for the pathway: curator inference (PMID:29280348)
Step 3 of 3: N-acetyldiaminopimelate deacetylase, gene ykuR (BSU14190), UniProt O34916, EC 3.5.1.47
  N-acetyl-(2S,6S)-2,6-diaminopimelate + H2O = (2S,6S)-2,6-diaminopimelate + acetate [RHEA:20405]
  Function: Catalyzes the conversion of N-acetyl-diaminopimelate to diaminopimelate and acetate.
  Evidence for the pathway: by sequence model

Sub-pathway: DL-2,6-diaminopimelate from LL-2,6-diaminopimelate
Step 1 of 1: Diaminopimelate epimerase, gene dapF (BSU32170), UniProt O32114, EC 5.1.1.7
  (2S,6S)-2,6-diaminopimelate = meso-2,6-diaminopimelate [RHEA:15393]
  Location: Cytoplasm
  Function: Catalyzes the stereoinversion of LL-2,6-diaminopimelate (L,L-DAP) to meso-diaminopimelate (meso-DAP), a precursor of L-lysine and an essential component of the bacterial peptidoglycan.
  Evidence for the pathway: by sequence model

Sub-pathway: L-lysine from DL-2,6-diaminopimelate
Step 1 of 1: Diaminopimelate decarboxylase, gene lysA (BSU23380), UniProt P23630, EC 4.1.1.20
  meso-2,6-diaminopimelate + H(+) = L-lysine + CO2 [RHEA:15101]
  Cofactors: pyridoxal 5'-phosphate
  Evidence for the pathway: by sequence model

Pathway: L-lysine biosynthesis via DAP pathway (amino-acid biosynthesis) in Bacillus subtilis (strain 168).
